Enzyme: NEDD8
Organism: Homo sapiens
Modification: cleavage
Protein name: Ubiquitin-like protein NEDD8

Substrates and sites (the sources may list a subunit or partner of the modifying enzyme):
USP21: Gly75 [HPRD; PMID 9353319]